Sulforaphane targets Nrf2 pathway to prevent kidney disease progression
Eat Your Broccoli: Oxidative Stress, NRF2, and Sulforaphane in Chronic Kidney Disease. Scott E. Liebman, et al. Nutrients. 2021 Jan;13(1):266. PMC7831909, F2

Sulforaphane targets Nrf2 pathway to prevent kidney disease progression. Glucoraphanin in cruciferous vegetables is hydrolyzed to sulforaphane by the enzyme myrosinase or by the gut microbiome. Sulforaphane inhibits the KEAP-1-mediated degradation of Nrf2, allowing Nrf2 to migrate from the cell cytoplasm into the nucleus where it binds to the antioxidant responsive element (ARE) in the promoter regions of Nrf2 target genes, thereby increasing their transcription, and hence their activities. The result is a decrease in ROS and factors involved in inflammation and fibrosis. Image of cruciferous vegetables taken from https://www.eatright.org/food/vitamins-and-supplements/nutrient-rich-foods/the-beginners-guide-to-cruciferous-vegetables. Image of healthy and diseased kidney taken from https://www.nephrologyspecialistsoftulsa.com/chronic-kidney-disease.php.

Text mining of the figure suggests these Homo sapiens genes: KEAP1, AKR1C1, NQO1, VCAM1
